Ortholog: ALK and LTK ligand
KEGG ortholog K25350
Symbol: ALKAL

## Genes in model organisms
  Homo sapiens (human): ALKAL2, ALKAL1
